# 11alpha-hydroxy-9,15-dioxoprostanoate:NADP+ Delta13-oxidoreductase
KEGG reaction R13042

## Equation
11alpha-Hydroxy-9,15-dioxoprostanoate + NADP+ <=> (13E)-11alpha-Hydroxy-9,15-dioxoprost-13-enoate + NADPH + H+

## Compounds
- NADPH (C00005, C21H30N7O17P3)
- NADP+ (C00006, C21H29N7O17P3)
- H+ (C00080, H)
- (13E)-11alpha-Hydroxy-9,15-dioxoprost-13-enoate (C04654, C20H32O5)
- 11alpha-Hydroxy-9,15-dioxoprostanoate (C22454, C20H34O5)

## Substrate-product pairs
- (13E)-11alpha-Hydroxy-9,15-dioxoprost-13-enoate / 11alpha-Hydroxy-9,15-dioxoprostanoate (RC01944)

## Enzymes
- 13,14-dehydro-15-oxoprostaglandin 13-reductase (EC 1.3.1.48)

## Orthologs
- prostaglandin reductase 3 (PTGR3, ZADH2, K07119): human PTGR3
- prostaglandin reductase 1 (PTGR1, LTB4DH, K13948): human PTGR1
- prostaglandin reductase 2 (PTGR2, ZADH1, K13949): human PTGR2
